Pathway figure: Expression features of plant hormone signal transduction pathway genes
Paper: Dissection of the style’s response to pollination using transcriptome profiling in self-compatible (Solanum pimpinellifolium) and self-incompatible (Solanum chilense) tomato species. Panfeng Zhao, et al. BMC Plant Biol. 2015;15:119. PMC4431037, Figure 6
Automatic matches of the figure's words to Homo sapiens gene names (unchecked): CDKN2A, TF, TMEM37, BIN2, BDKRB2

Caption: Expression features of plant hormone signal transduction pathway genes. Red boxes represent tomato genes that were identified as differentially expressed in SI compared with pollinated and unpollinated styles. Light green boxes represent genes that have been previously identified in tomatoes. White boxes represent genes that belong to the KEGG pathway, but have not been identified in tomatoes until now.
